Organisms with evidence: Arabidopsis thaliana, Arabidopsis thaliana, Hordeum vulgare
Source: PlantCyc 17.0

Reaction steps:
1. geranylgeranyl pyrophosphate + homogentisate + H+ => pyrophosphate + 2-methyl-6-geranylgeranyl-1,4-benzoquinol + CO2 (EC 2.5.1.116)
   enzyme: homogentisate geranylgeranyl transferase [Hordeum vulgare], encoded by HGGT; evidence: PMID 12897790, 21223386. Note: The cDNA encoding the homogentisate geranylgeranyl transferase (HGGT) was identified in Hordeum vulgare, cloned and recombinant expressed in various other plant species. The molecular function was confirmed by expressing barley HGGT in tobacco callus devoid of tocotrienols. As a result of the transformation all four forms of tocotrienols (α β γ and δ) could be found in the callus. The same was true for expressing barley HGGT in Arabidopsis leaves and corn seeds which increased the amount of tocotrienols significantly in the transformed plant species which usually lack this vitamin E species. The HGGT of barley was expressed in the caryopsis but not in leaves and roots. The HGGT from Hordeum vulgare was furthermore recombinant expressed in insect cells and characterized. It could be demonstrated that the recombinant protein greatly preferred geranylgeranyl diphosphate as substrate to produce 2-methyl-6-geranylgeranyl-1,4-benzoquinol, the entrance compound for tocotrienol biosynthesis but was also able to use phytyl diphosphate as substrate towards the biosynthesis of tocopherols. The phenotype of a Arabidopsis mutant deficient in the homogentisate phytyltransferase (HPT) could be rescued by recombinant barley HGGT which was able to catalyze the formation of a mixture of tocotrienols and tocopherols in this plant. Utilizing a GFP (green fluorescent protein) tagged HGGT of barley the enzyme could be localized to the chloroplast which is corroborated by the fact that HGGT contains a plastid transit peptide. The analysis of expression data confirmed the expression of HGGT in the caryopsis of barley, and more specific in the endosperm of the seed.
2. 2-methyl-6-geranylgeranyl-1,4-benzoquinol => δ-tocotrienol (EC 5.5.1.24)
   enzyme: δ-tocotrienol cyclase [Arabidopsis thaliana], encoded by VTE1 (AT4G32770); located in chloroplast; evidence: PMID 12213958. Note: Expressing of the vte1 cDNA in E.coli followed by enzyme assay demonstrated that vte1 encodes a tocopherol cyclase, and that both 2,3-dimethyl-6-phytyl-1,4-benzoquinone (DMPBQ) and 2,3-dimethyl-6-geranylgeranyl-1,4-benzoquinone (DMGBQ) are substrates. When DMGBQ is used as a substrate, gamma-tocotrienol is synthesized. All four forms of tocopherols are absent in the vte1 mutant plants indicates the enzyme also converts 2-methyl-6-phytyl-1,4-benzoquinone to delta-tocopherol. The vte1 encoded protein has a chloroplast transit peptide.
3. S-adenosyl-L-methionine + δ-tocotrienol => S-adenosyl-L-homocysteine + β-tocotrienol + H+ (EC 2.1.1.95)
   enzyme: Glyma.06G119400 [Glycine max], encoded by Glyma.06G119400
   enzyme: Glyma.09G222800 [Glycine max], encoded by Glyma.09G222800; evidence: PMID 28811265. Note: γ-TMT catalyzes the last step in the production of α-tocopherol, the most nutritionallyimportant form of vitamin E. His-tagged Glycine max cDNA was heterologously expressed in E. coli, the protein purified via Ni2+-NTA column chromatography, and its activity assayed in vitro.
   enzyme: Glyma.06G283500 [Glycine max], encoded by Glyma.06G283500
   enzyme: Glyma.12G014300 [Glycine max], encoded by Glyma.12G014300
   enzyme: Glyma.04G243900 [Glycine max], encoded by Glyma.04G243900
   enzyme: Glyma.12G014200 [Glycine max], encoded by Glyma.12G014200
   enzyme: δ-tocotrienol methyltransferase [Arabidopsis thaliana], encoded by G-TMT (AT1G64970); located in chloroplast; evidence: PMID 9851934, 12492478. Note: Expressing the enzyme in E.coli confirmed its methylation activity with both gamma- and delta-tocopherols. Beta-tocopherol is not a substrate which indicates the enzyme specifically methylates the C-5 position of the aromatic ring. Over expressing in Arabidopsis seeds changed tocopherol composition (increased alpha-tocopherol) but not total content.
4. S-adenosyl-L-methionine + 2-methyl-6-geranylgeranyl-1,4-benzoquinol => S-adenosyl-L-homocysteine + 2,3-dimethyl-6-geranylgeranyl-1,4-benzoquinol + H+ (EC 2.1.1.295)
   enzyme: 2-methyl-6-geranylgeranyl-1,4-benzoquinol methyltransferase [Arabidopsis thaliana], encoded by VTE3 (AT3G63410); located in chloroplast; evidence: PMID 14508009. Note: The vte3 mutant plants have a significant decrease in alpha and gamma-tocopherol content, and an increase of beta and delta-tocopherol content. It provided genetic evidence that the vte3 locus is responsible for the MPBQ methyltransferase activity and is involved in tocopherol biosynthesis. In addition, plastoquinone level is also significantly decreased in the vte3 mutants which indicates that vte3 is also involved in plastoquinone biosynthesis. Vte3 was expressed in E.coli and in-vitro assay demonstrated that it encodes the MPBQ/MSBQ methyltransferase and the enzyme uses both MPBQ and MSBQ as substrates.
   follows step 1
5. 2,3-dimethyl-6-geranylgeranyl-1,4-benzoquinol => γ-tocotrienol (EC 5.5.1.24)
   enzyme: γ-tocotrienol cyclase [Arabidopsis thaliana], encoded by VTE1 (AT4G32770); located in chloroplast; evidence: PMID 12213958. Note: Expressing of the vte1 cDNA in E.coli followed by enzyme assay demonstrated that vte1 encodes a tocopherol cyclase, and that both 2,3-dimethyl-6-phytyl-1,4-benzoquinone (DMPBQ) and 2,3-dimethyl-6-geranylgeranyl-1,4-benzoquinone (DMGBQ) are substrates. When DMGBQ is used as a substrate, gamma-tocotrienol is synthesized. All four forms of tocopherols are absent in the vte1 mutant plants indicates the enzyme also converts 2-methyl-6-phytyl-1,4-benzoquinone to delta-tocopherol. The vte1 encoded protein has a chloroplast transit peptide.
6. S-adenosyl-L-methionine + γ-tocotrienol => S-adenosyl-L-homocysteine + α-tocotrienol + H+ (EC 2.1.1.95)
   enzyme: Glyma.06G119400 [Glycine max], encoded by Glyma.06G119400
   enzyme: Glyma.09G222800 [Glycine max], encoded by Glyma.09G222800; evidence: PMID 28811265. Note: γ-TMT catalyzes the last step in the production of α-tocopherol, the most nutritionallyimportant form of vitamin E. His-tagged Glycine max cDNA was heterologously expressed in E. coli, the protein purified via Ni2+-NTA column chromatography, and its activity assayed in vitro.
   enzyme: Glyma.06G283500 [Glycine max], encoded by Glyma.06G283500
   enzyme: Glyma.12G014300 [Glycine max], encoded by Glyma.12G014300
   enzyme: Glyma.04G243900 [Glycine max], encoded by Glyma.04G243900
   enzyme: Glyma.12G014200 [Glycine max], encoded by Glyma.12G014200
   enzyme: γ-tocotrienol methyltransferase [Arabidopsis thaliana], encoded by G-TMT (AT1G64970); located in chloroplast; evidence: PMID 9851934, 12492478. Note: Expressing the enzyme in E.coli confirmed its methylation activity with both gamma- and delta-tocopherols. Beta-tocopherol is not a substrate which indicates the enzyme specifically methylates the C-5 position of the aromatic ring. Over expressing in Arabidopsis seeds changed tocopherol composition (increased alpha-tocopherol) but not total content.

Genes (10): HGGT, VTE1, Glyma.06G119400, Glyma.09G222800, Glyma.06G283500, Glyma.12G014300, Glyma.04G243900, Glyma.12G014200, G-TMT, VTE3

This is the pathway vitamin E biosynthesis (tocotrienols)

Identifier: PWY-7436
Pathway class: Quinol and Quinone Biosynthesis; Vitamin Biosynthesis
Linked pathways: homogentisate -> L-phenylalanine biosynthesis III (cytosolic, plants) -> 3-(4-hydroxyphenyl)pyruvate biosynthesis
Expected taxonomic range: Magnoliopsida
References: PMID 8827691, 23733887, 12897790, 8464850, 21223386, 22763462, 18810749, 17110122, 526275, 22095072

Summary:
The term vitamin E (tocochromenols) is a collective term for the eight forms of tocotrienols and tocopherols, each existing as α, β, γ, and δ species. Structurally tocotrienols and tocopherols differ only in the degree of unsaturation of their side-chain. The tocotrienol chain comprises three trans-double bonds, whereas the tocopherol chain is fully saturated. In addition, the α, β, γ, and δ species of both compound groups vary in the methylation pattern of the chromanol ring [PMID 12897790]. The tocotrienols are mostly found in monocots and a few dicots [PMID 17110122] whereas tocopherols are wider spread in the plant kingdom and dominate in the dicots [PMID 8827691]. Tocotrienols are known as potent antioxidant and because of that have been appreciated for their nutritive value in human food and animal fodder [PMID 8464850]. Moreover, health-promoting assets of tocotrienols such as anticancer properties [PMID 22095072] made this compound group commercially interesting as nutraceuticals. The biosynthetic pathway of tocotrienols (this pathway) only differs in one step from the biosynthesis of tocopherols (see vitamin E biosynthesis (tocopherols)). The first committed step of the pathway catalyzed by the homogentisate geranylgeranyl transferase (HGGT) is characterized by the high acceptance of geranylgeranyl diphosphate over the similar phytyl diphosphate which leads the way into tocopherol biosynthesis [PMID 12897790, 21223386]. All other enzymes after this step, i.e. tocopherol cyclases [PMID 18810749, 23733887] and tocopherol methyltransferases [PMID 22763462] can work with either one of the precursors and produce either tocotrienols, tocopherols or a mixture of both. This could also be demonstrated by introducing barley HGGT to species which do not produce tocotrienols, e.g. Arabidopsis, corn and tobacco. As a result of the transformation the transgenic plants produced predominantly tocotrienols and enhanced the overall production of vitamin E in those species [PMID 12897790, 21223386, 18810749, 526275].
